EC 2.3.1.320: taxoid C-13 O-(3-amino-3-phenylpropanoyl)transferase

Reaction catalysed:
- baccatin III + (3R)-3-amino-3-phenylpropanoyl-CoA = 3'-N-debenzoyl-2'-deoxytaxol + CoA
Other names: 3'-N-de-benzoyl-2'-deoxytaxol-N-benzoyltransferase; baccatin III-3-amino-13-phenylpropanoyltransferase
Comments:
- The enzyme is active in the biosynthetic pathway of paclitaxel (Taxol) in Taxus species (yew).
Class: Transferases (EC 2.-.-.-) > Acyltransferases (EC 2.3.-.-) > Transferring groups other than amino-acyl groups (EC 2.3.1.-)
Rhea reactions: baccatin III + (3R)-3-amino-3-phenylpropanoyl-CoA = 3'-N-debenzoyl-2'-deoxytaxol + CoA (RHEA:42488)
Pathways recorded on its proteins:
- Alkaloid biosynthesis; taxol biosynthesis (2)

Swiss-Prot proteins (2 in 2 organisms):
- Taxus chinensis (Chinese yew) (Taxus wallichiana var. chinensis): BAPT (L7RYA3)
- Taxus cuspidata (Japanese yew): BAPT (Q8H2B5)
